Organism: Homo sapiens
Source: DisGeNet, disease

Members (2):
1. KRT12, KRT3

Category: Corneal Dystrophy, Juvenile Epithelial of Meesmann